Reaction: 5,12-dihydroxanthommatin:NAD+ oxidoreductase
KEGG reaction R03787

## Equation
5,12-Dihydroxanthommatin + NAD+ <=> Xanthommatin + NADH + H+

## Compounds
NAD+ (C00003, C21H28N7O14P2)
NADH (C00004, C21H29N7O14P2)
H+ (C00080, H)
Xanthommatin (C01969, C20H13N3O8)
5,12-Dihydroxanthommatin (C03476, C20H15N3O8)

## Substrate-product pairs
NAD+ / NADH (RC00001)
Xanthommatin / 5,12-Dihydroxanthommatin (RC02688)

## Enzymes
xanthommatin reductase (EC 1.3.1.41)

## Cross-references
RHEA: 13420
